Model of rapid glucocorticoid signaling in PVN parvocellular neuroendocrine cells
Minireview: Rapid Glucocorticoid Signaling via Membrane-Associated Receptors. Jeffrey G. Tasker, et al. Endocrinology. ;147(12):5549-5556. PMC3280589, FIG. 2

Model of rapid glucocorticoid signaling in PVN parvocellular neuroendocrine cells. A, Glucocorticoids (CORT) bind to a membrane-associated receptor (mbGR) and activate a G protein-dependent intracellular signaling pathway that leads to endocannabinoid (CB) synthesis and retrograde release. Endocannabinoids bind to presynaptic CB1 cannabinoid receptors and suppress glutamate release from glutamate synapses onto the PVN neuron. B, Proposed membrane glucocorticoid receptor signaling pathway. In this model, the membrane glucocorticoid receptor (mbGR) is a stimulatory G protein-coupled receptor (Gs) that, upon binding corticosterone (CORT), triggers the activation of adenylyl cyclase and the production of cAMP, resulting in increased PKA activity, which leads downstream to endocannabinoid synthesis from membrane lipid precursors followed by release.

Candidate Homo sapiens genes, from OCR of the figure and alias matching: CNR1, MFAP1, CORT
